Relations of Homo sapiens PPP1CC in HumanCyc, through Pathway Commons
These relations were computed from reaction records, so a cited paper may support only one of the underlying steps.

PPP1CC catalyses a step that precedes the step catalysed by GALNT1 [PMID 7592619, 8690719]; GALNT10; GALNT11; GALNT12; GALNT13; GALNT14; GALNT15; GALNT16; GALNT17; GALNT18; GALNT2; GALNT3; GALNT4; GALNT5; GALNT6; GALNT7; GALNT8; GALNT9; GALNTL6; OGT [PMID 2137449]; SELENOO [PMID 30270044].